L-lysine biosynthesis I in an organism that the file does not name
Subsystem of OptFlux repository model iCyh755, a genome-scale metabolic model of an organism that the file does not name. It holds 1 reaction and 1 gene.
The model file names no subsystems; reactions are grouped by the subsystem or pathway that their identifiers have in BiGG, VMH, KEGG or MetaCyc, so a group may be only a fragment of its pathway.

- Pyruvate + L-Aspartate4-semialdehyde → 2 H2O + H+ + Dihydrodipicolinate in the cytosol. L-Aspartate-4-semialdehyde hydro-lyase (adding pyruvate and (EC 4.2.1.52), encoded by Cyan8802_3169.